Operon: glaH-lhgD-gabDTP-glaR
Species: Escherichia coli K-12 MG1655
Database: RegulonDB 14.5
Location: 2788985-2796336, forward strand
Promoter sequences: the transcription start is the capital letter

Genes in order:
1. glaH (b2659): glutarate dioxygenase GlaH
2. lhgD (b2660): L-2-hydroxyglutarate dehydrogenase
3. gabD (b2661): succinate-semialdehyde dehydrogenase (NADP+) GabD
4. gabT (b2662): 4-aminobutyrate aminotransferase GabT
5. gabP (b2663): 4-aminobutanoate:H+ symporter
6. glaR (b2664): DNA-binding transcriptional repressor GlaR

Transcription units:
- glaR. Unrated evidence, PMID 14731280.
- gabD, gabT, gabP, from promoter gabDp1 (sigma70), start -101 from gabD, sequence ggcagcgacatcagcaattcctattggtgcgcatattgtcagcaaggtacaaacgctgttGgcaagccagagtaaccccgg; activated by Nac, ppGpp. Strong evidence, PMID 12446648, 14731280, 30498244.
- glaH, lhgD; activated by Nac; repressed by Nac. Weak evidence, PMID 36685725.
- glaH, lhgD, gabD, gabT, gabP, glaR; activated by Nac. Weak evidence, PMID 36685725.
- glaH, lhgD, gabD, gabT, gabP, from promoter csiDp (sigma38), start -58 from glaH, sequence ataagaaaacaatatgtcgcttttgtgcgcatttttcagaaatgtagatatttttagattAtggctacgaaatgagcatcg; activated by ppGpp, H-NS, Lrp-L-leucine, CRP-cyclic-AMP; repressed by GlaR. Strong evidence, PMID 14731280.
- gabD, gabT, gabP, from promoter gabDp (sigma38), start -101 from gabD, sequence ggcagcgacatcagcaattcctattggtgcgcatattgtcagcaaggtacaaacgctgttGgcaagccagagtaaccccgg; activated by Nac, ppGpp. Strong evidence, PMID 12446648, 14731280, 30498244.
- gabD, gabT, gabP, from promoter gabDp2 (sigma38), start -361 from gabD, sequence gagattttgggctcgtcggggattcgccgggtgctgcaaaaccatctacgctcaggactgGgcgagatgaaaaactcgctg. Strong evidence, PMID 14731280, 12446648, 30498244.
